Pathway figure: Differentially expressed genes in TNF Signaling Pathway (rno04668) using transcriptomic data at 168 h after TMT administration
Paper: Multi-Omics Analysis of Hippocampus in Rats Administered Trimethyltin Chloride. Douaa Zakaria, et al. Neurotox Res. 2025 Mar 17;43(2). PMC11914309, F9
Possible Homo sapiens genes, matched automatically to the figure's text: TRADD, CHUK, CYLD, FADD, JUN

Caption: Differentially expressed genes in TNF Signaling Pathway (rno04668) using transcriptomic data at 168 h after TMT administration. Upregulated genes (Q-value < 0.05, Log₂ fold change > 0.58) are marked with blue and an upward-pointing triangle (▲) next to the gene name, while downregulated genes (Q-value < 0.05, Log₂ fold change < −0.58) are marked with red and a downward-pointing triangle (▼) next to the gene name. Genes with no significant change are shown with an unfilled (white) box. Shading intensity represents the magnitude of log₂ fold change, with darker shading indicating larger expression changes. TNF signaling is a key driver of neuroinflammation and cell death in response to TMT toxicity, contributing to neurodegenerative processes
